EC 3.1.4.37: 2',3'-cyclic-nucleotide 3'-phosphodiesterase (BRENDA) (part 4 of 5)
Reaction: nucleoside 2',3'-cyclic phosphate + H2O = Nucleoside 2'-phosphate

Protein in Escherichia coli: cca (P06961) (2',3'-cyclic phosphodiesterase activity of the C-terminal HD domain of the multifunctional enzyme tRNA nucleotidyltransferase, EC 2.7.7.25) [Yakunin 2004]
Natural substrates and products in Escherichia coli: cyclic 2',3'-AMP + H2O -> 2'-AMP (natural substrate, the 2',3'-cyclic phosphodiesterase activity of the C-terminal HD domain of tRNA nucleotidyltransferase, EC 2.7.7.25, is involved in the repair of the 3-CCA end of tRNA) [Yakunin 2004]
Substrates and products in Escherichia coli: 2',3'-cAMP + H2O -> 2'-AMP + 3'-AMP [Yakunin 2004]; 2',3'-cGMP + H2O -> 2'-GMP + 3'-GMP [Yakunin 2004]; 2'-AMP + H2O -> adenosine + phosphate [Yakunin 2004]; ADP + H2O -> AMP + phosphate [Yakunin 2004]; ATP + H2O -> ADP + phosphate [Yakunin 2004]; bis-p-nitrophenyl phosphate + H2O -> ? [Yakunin 2004]; CDP + H2O -> CMP + phosphate [Yakunin 2004]; CTP + H2O -> CDP + phosphate [Yakunin 2004]; cyclic 2',3'-AMP + H2O -> 2'-AMP (best substrate) [Yakunin 2004]; cyclic 2',3'-CMP + H2O -> 2'-CMP (low activity) [Yakunin 2004]; cyclic 2',3'-GMP + H2O -> 2'-GMP (high activity) [Yakunin 2004]; diphosphate + H2O -> 2 phosphate [Yakunin 2004]; not: nucleoside 3',5'-cyclic phosphate [Yakunin 2004]; NADP+ + H2O -> NAD+ + phosphate [Yakunin 2004]; nucleoside 2',3'-cyclic phosphate + H2O -> nucleoside 2'-phosphate [Yakunin 2004]; p-nitrophenyl phosphate + H2O -> p-nitrophenol + phosphate [Yakunin 2004]
Metals and ions in Escherichia coli: Mg2+ (activataes with 2'-AMP, KD: 0.24 +/- 0.1 mM) [Yakunin 2004]; Mg2+ (activates with 2',3'-cAMP, KD: 0.49 +/- 0.1 mM) [Yakunin 2004]; Mg2+ (activates with ATP, KD ~ 0.1 mM) [Yakunin 2004]; metal-independent 2',3'-cyclic phosphodiesterase activity [Yakunin 2004]; Ni2+ (hydrolysis of bis-p-nitrophenyl phosphate is strongly dependent on Ni2+) [Yakunin 2004]; Ni2+ (activates with p-nitrophenyl phosphate, KD: 6.0 +/- 0.7 uM) [Yakunin 2004]; Ni2+ (activates with PPi, KD: 1.06 +/- 0.1 uM) [Yakunin 2004]
Inhibitors (-) in Escherichia coli: 5'-AMP [Yakunin 2004]; Co2+ [Yakunin 2004]; Cu2+ [Yakunin 2004]; not inhibited by Mg2+, Mn2+, Ca2+ or Ni2+ [Yakunin 2004]; tRNA (10 nM, strong competitive inhibition of 2',3'-cyclic phosphodiesterase activity, inhibition is abolished by addition of Mg2+, Mn2+ or Ca2+, but not of Ni2+) [Yakunin 2004]; Zn2+ [Yakunin 2004]
Ki in Escherichia coli: 0.00000168 mM for tRNA (hydrolysis of cyclic 2',3'-AMP) [Yakunin 2004]; 0.29 mM for tRNA (with ATP) [Yakunin 2004]; 0.59 mM for 5'-AMP [Yakunin 2004]; 1.08 mM for tRNA (with 2'-AMP) [Yakunin 2004]; 1.68 mM for tRNA (with 2',3'-cAMP) [Yakunin 2004]
KM in Escherichia coli: 0.1 mM for diphosphate (+/- 0.004) [Yakunin 2004]; 0.13 mM for CTP (+/- 0.01) [Yakunin 2004]; 0.15 mM for NADP (+/- 0.02) [Yakunin 2004]; 0.18 mM for ATP (+/- 0.01) [Yakunin 2004]; 0.19 mM for ADP (+/- 0.02) [Yakunin 2004]; 0.49 mM for cyclic 2',3'-AMP (pH 7, 37°C) [Yakunin 2004]; 0.49 mM for 2',3'-cAMP (+/- 0.04) [Yakunin 2004]; 0.53 mM for CDP (+/- 0.09) [Yakunin 2004]; 0.76 mM for 2'-AMP (+/- 0.13) [Yakunin 2004]; 1.6 mM for cyclic 2',3'-GMP (pH 7, 37°C) [Yakunin 2004]; 1.6 mM for 2',3'-cGMP (+/- 0.22) [Yakunin 2004]; 6.2 mM for p-nitrophenyl phosphate (+/- 0.46) [Yakunin 2004]
kcat in Escherichia coli: 0.031-0.51 s-1 for cyclic 2',3'-AMP (pH 7, 37°C) [Yakunin 2004]; 1.24 s-1 for ADP (+/- 0.07) [Yakunin 2004]; 1.97 s-1 for cyclic 2',3'-GMP (pH 7, 37°C) [Yakunin 2004]; 1.97 s-1 for 2',3'-cGMP (+/- 0.08) [Yakunin 2004]; 2.51 s-1 for diphosphate (+/- 0.05) [Yakunin 2004]; 2.94 s-1 for cyclic 2',3'-GMP (pH 7, 37°C) [Yakunin 2004]; 3.09 s-1 for 2'-AMP (+/- 0.14) [Yakunin 2004]; 3.36 s-1 for CTP (+/- 0.17) [Yakunin 2004]; 3.78 s-1 for ATP (+/- 0.12) [Yakunin 2004]; 4.83 s-1 for CDP (+/- 0.39) [Yakunin 2004]; 7.63 s-1 for cyclic 2',3'-AMP (pH 7, 37°C) [Yakunin 2004]; 7.63 s-1 for 2',3'-cAMP (+/- 0.48) [Yakunin 2004]; 10.3 s-1 for p-nitrophenyl phosphate (+/- 0.28) [Yakunin 2004]; 14.9 s-1 for NADP (+/- 0.5) [Yakunin 2004]
Specific activity in Escherichia coli: 1.49 µmol/min/mg (+/- 0.08, ADP) [Yakunin 2004]; 2.36 µmol/min/mg (+/- 0.10, 2',3'-cGMP) [Yakunin 2004]; 3.01 µmol/min/mg (+/- 0.06, diphosphate) [Yakunin 2004]; 3.21 µmol/min/mg (+/- 0.1, 2',3'-cAMP) [Yakunin 2004]; 3.71 µmol/min/mg (+/- 0.17, 2'-CMP) [Yakunin 2004]; 4.03 µmol/min/mg (+/- 0.20, CTP) [Yakunin 2004]; 4.53 µmol/min/mg (+/- 0.14, ATP) [Yakunin 2004]; 5.8 µmol/min/mg (+/- 0.47, CDP) [Yakunin 2004]; 12.4 µmol/min/mg (+/- 0.34, p-nitrophenyl phosphate) [Yakunin 2004]; 17.9 µmol/min/mg (+/- 0.6, NADP) [Yakunin 2004]
Variants in Escherichia coli: D21A (tRNA nucleotidyltransferase mutant, EC 2.7.7.25, no effect on the 2',3'-cyclic phosphodiesterase activity) [Yakunin 2004]; D23A (tRNA nucleotidyltransferase mutant, EC 2.7.7.25, no effect on the 2',3'-cyclic phosphodiesterase activity) [Yakunin 2004]; D256A (HD domain mutant without detectable 2',3'-cyclic phosphodiesterase activity) [Yakunin 2004]; D306A (HD domain mutant with 2',3'-cyclic phosphodiesterase activity) [Yakunin 2004]; H225A (HD domain mutant without detectable 2',3'-cyclic phosphodiesterase activity) [Yakunin 2004]; H305A (HD domain mutant without detectable 2',3'-cyclic phosphodiesterase activity) [Yakunin 2004]
Subunits in Escherichia coli: dimer [Yakunin 2004]; monomer (predominantly) [Yakunin 2004]; oligomer [Yakunin 2004]
pH optimum in Escherichia coli: 7 [Yakunin 2004]
Temperature optimum in Escherichia coli: 37 °C (assay at) [Yakunin 2004]
Stability in Escherichia coli: stable [Yakunin 2004]
Storage in Escherichia coli: 4°C, 5% glycerol, 0.5 M NaCl, pH 7.5, no loss in activity after several months [Yakunin 2004]
Cloning in Escherichia coli: tRNA nucleotidyltransferase, EC 2.7.7.25, with its HD domain possessing 2',3'-cyclic phosphodiesterase activity [Yakunin 2004]
Purification in Escherichia coli: recombinant tRNA nucleotidyltransferase, EC 2.7.7.25, with its HD domain possessing 2',3'-cyclic phosphodiesterase activity [Yakunin 2004]

Protein in Acetivibrio thermocellus: polynucleotide kinase-phosphatase [Keppetipola 2007]
Substrates and products in Acetivibrio thermocellus: cyclic 2',3'-AMP + H2O -> 2'-AMP [Keppetipola 2007]
Metals and ions in Acetivibrio thermocellus: Mn2+ (required) [Keppetipola 2007]
KM in Acetivibrio thermocellus: 3.9 mM for cyclic 2',3'-AMP (mutant H376D, pH 7.5, 45°C) [Keppetipola 2007]; 4.7 mM for cyclic 2',3'-AMP (mutant H376N, pH 7.5, 45°C) [Keppetipola 2007]; 6.6 mM for cyclic 2',3'-AMP (mutant D236N, pH 7.5, 45°C) [Keppetipola 2007]; 7.8 mM for cyclic 2',3'-AMP (mutant D236A, pH 7.5, 45°C) [Keppetipola 2007]; 18 mM for cyclic 2',3'-AMP (mutant D236E, pH 7.5, 45°C) [Keppetipola 2007]; 18 mM for cyclic 2',3'-AMP (mutant D392E, pH 7.5, 45°C) [Keppetipola 2007]; 18 mM for cyclic 2',3'-AMP (wild-type, pH 7.5, 45°C) [Keppetipola 2007]; 20 mM for cyclic 2',3'-AMP (mutant H189D, pH 7.5, 45°C) [Keppetipola 2007]; 24 mM for cyclic 2',3'-AMP (mutant H323Q, pH 7.5, 45°C) [Keppetipola 2007]; 28 mM for cyclic 2',3'-AMP (mutant H189E, pH 7.5, 45°C) [Keppetipola 2007]; 29 mM for cyclic 2',3'-AMP (mutant H189A, pH 7.5, 45°C) [Keppetipola 2007]; 31 mM for cyclic 2',3'-AMP (mutant D392N, pH 7.5, 45°C) [Keppetipola 2007]; 32 mM for cyclic 2',3'-AMP (mutant H323A, pH 7.5, 45°C) [Keppetipola 2007]; 60 mM for cyclic 2',3'-AMP (mutant R237Q, pH 7.5, 45°C) [Keppetipola 2007]; 62 mM for cyclic 2',3'-AMP (mutant D233E, pH 7.5, 45°C) [Keppetipola 2007]; 77 mM for cyclic 2',3'-AMP (mutant R237A, pH 7.5, 45°C) [Keppetipola 2007]; 100 mM for cyclic 2',3'-AMP (mutant D392A, pH 7.5, 45°C) [Keppetipola 2007]; 100 mM for cyclic 2',3'-AMP (mutant R237K, pH 7.5, 45°C) [Keppetipola 2007]
kcat in Acetivibrio thermocellus: 1.45 s-1 for cyclic 2',3'-AMP (mutant H189A, pH 7.5, 45°C) [Keppetipola 2007]; 1.8 s-1 for cyclic 2',3'-AMP (mutant D392A, pH 7.5, 45°C) [Keppetipola 2007]; 3.2 s-1 for cyclic 2',3'-AMP (mutant H376D, pH 7.5, 45°C) [Keppetipola 2007]; 3.25 s-1 for cyclic 2',3'-AMP (mutant D233E, pH 7.5, 45°C) [Keppetipola 2007]; 4.5 s-1 for cyclic 2',3'-AMP (mutant D236A, pH 7.5, 45°C) [Keppetipola 2007]; 5.1 s-1 for cyclic 2',3'-AMP (mutant H376N, pH 7.5, 45°C) [Keppetipola 2007]; 5.8 s-1 for cyclic 2',3'-AMP (mutant D236N, pH 7.5, 45°C) [Keppetipola 2007]; 6 s-1 for cyclic 2',3'-AMP (mutant D236E, pH 7.5, 45°C) [Keppetipola 2007]; 6.5 s-1 for cyclic 2',3'-AMP (mutant H323Q, pH 7.5, 45°C) [Keppetipola 2007]; 8.6 s-1 for cyclic 2',3'-AMP (mutant R237A, pH 7.5, 45°C) [Keppetipola 2007]; 8.9 s-1 for cyclic 2',3'-AMP (wild-type, pH 7.5, 45°C) [Keppetipola 2007]; 9.1 s-1 for cyclic 2',3'-AMP (mutant H323A, pH 7.5, 45°C) [Keppetipola 2007]; 15.9 s-1 for cyclic 2',3'-AMP (mutant D392E, pH 7.5, 45°C) [Keppetipola 2007]; 17.2 s-1 for cyclic 2',3'-AMP (mutant H189E, pH 7.5, 45°C) [Keppetipola 2007]; 18.7 s-1 for cyclic 2',3'-AMP (mutant D392N, pH 7.5, 45°C) [Keppetipola 2007]; 20.2 s-1 for cyclic 2',3'-AMP (mutant R237Q, pH 7.5, 45°C) [Keppetipola 2007]; 26.2 s-1 for cyclic 2',3'-AMP (mutant R237K, pH 7.5, 45°C) [Keppetipola 2007]; 34.3 s-1 for cyclic 2',3'-AMP (mutant H189D, pH 7.5, 45°C) [Keppetipola 2007]
Variants in Acetivibrio thermocellus: D233A (catalytic activity is neligible) [Keppetipola 2007]; D233E (decrease in catalytic efficiency by factor 9) [Keppetipola 2007]; D233N (catalytic activity is neligible) [Keppetipola 2007]; D236A (increase in enzyme affinity for substrate) [Keppetipola 2007]; D236E (kinetics similar to wild-type) [Keppetipola 2007]; D236N (increase in enzyme affinity for substrate) [Keppetipola 2007]; D392A (decrease of both kcat and Km value) [Keppetipola 2007]; D392E (2fold increase in kcat value without affecting Km value) [Keppetipola 2007]; D392N (2fold increase in kcat value without affecting Km value) [Keppetipola 2007]; H189A (slight increase of Km value with 6fold decrease in kcat value) [Keppetipola 2007]; H189D (4fold increase in kcat value without affecting Km value) [Keppetipola 2007]; H189E (2fold increase in kcat value without affecting Km value) [Keppetipola 2007]; H323A (kinetics similar to wild-type) [Keppetipola 2007]; H323Q (kinetics similar to wild-type) [Keppetipola 2007]; H376D (60% increase in catalytic efficiency) [Keppetipola 2007]; H376N (twofold increase in catalytic efficiency) [Keppetipola 2007]; R237A (4fold increase in Km value) [Keppetipola 2007]; R237K (6fold increase in Km value) [Keppetipola 2007]; R237Q (3fold increase in Km value) [Keppetipola 2007]
Names used in Acetivibrio thermocellus: PNKP [Keppetipola 2007]

Protein in Sus scrofa: studied in [Helfman 1981, Sprinkle 1989, Helfman 1982, Stricker 1994]
Natural substrates and products in Sus scrofa: nucleoside 2',3'-cyclic phosphates + H2O -> ? [Sprinkle 1989]
Substrates and products in Sus scrofa: 2',3'-cAMP + H2O -> 2'-AMP [Sprinkle 1989, Helfman 1982]; 2',3'-cCMP + H2O -> 2'-CMP [Sprinkle 1989, Helfman 1982]; 2',3'-cGMP + H2O -> 2'-GMP [Sprinkle 1989, Helfman 1982]; 2',3'-cUMP + H2O -> 2'-UMP [Sprinkle 1989, Helfman 1982]; not: 3',5'-cyclic nucleotides [Sprinkle 1989]; nucleoside 2',3'-cyclic phosphate + H2O -> nucleoside 2'-phosphate [Sprinkle 1989]
Metals and ions in Sus scrofa: Ca2+ (slight stimulation) [Helfman 1981]; Mg2+ (slight stimulation) [Helfman 1981]; Mn2+ (slight stimulation) [Helfman 1981]; no divalent metals required [Sprinkle 1989]
Inhibitors (-) in Sus scrofa: Co2+ [Helfman 1981]; Fe2+ [Helfman 1981]; Zn2+ [Helfman 1981]
KM in Sus scrofa: 0.38 mM for 2',3'-cAMP (pig cerebral white matter) [Sprinkle 1989]
Specific activity in Sus scrofa: 800-2000 µmol/min/mg [Sprinkle 1989]
Localisation in Sus scrofa: membrane (myelin membranes) [Sprinkle 1989, Stricker 1994]
Source tissue in Sus scrofa: liver [Helfman 1981, Helfman 1982]; brain [Sprinkle 1989, Stricker 1994]; central nervous system [Sprinkle 1989]; variety of cultured cells and cell lines [Sprinkle 1989]; oligodendrocyte [Sprinkle 1989]; Schwann cell [Sprinkle 1989]
Subunits in Sus scrofa: x * 33000, SDS-PAGE [Helfman 1981]; dimer (x * 48000, CNP2, x * 46000, CNP1, SDS-PAGE, under non-reducing conditions, composed of mixed subunits, ratio CNP2/CNP1 ranging from 2:1 in bovine to 1:10 in mouse and rat) [Sprinkle 1989]; monomer (gel filtration) [Sprinkle 1989]; dimer (1 * 44600 + 1* 45900, SDS-PAGE) [Stricker 1994]
Molecular weight in Sus scrofa: 31000 Da (gel filtration) [Helfman 1981]; 33000 Da (x * 33000, SDS-PAGE) [Helfman 1981]; 36500 Da (sedimentation coefficient) [Helfman 1981]; 46000 Da (x * 48000, CNP2, x * 46000, CNP1, SDS-PAGE, under non-reducing conditions, composed of mixed subunits, ratio CNP2/CNP1 ranging from 2:1 in bovine to 1:10 in mouse and rat) [Sprinkle 1989]; 48000 Da (x * 48000, CNP2, x * 46000, CNP1, SDS-PAGE, under non-reducing conditions, composed of mixed subunits, ratio CNP2/CNP1 ranging from 2:1 in bovine to 1:10 in mouse and rat) [Sprinkle 1989]; 44600 Da (1 * 44600 + 1* 45900, SDS-PAGE) [Stricker 1994]; 46000 Da [Stricker 1994]
pH optimum in Sus scrofa: 7 [Helfman 1981]
Stability in Sus scrofa: bovine serum albumin, stable for 6 months [Helfman 1981]
Storage in Sus scrofa: -80°C for 24 h, 90% loss of activity [Helfman 1981]
Purification in Sus scrofa: 10000fold [Helfman 1981]

Protein in Triticum aestivum: studied in [Tyc 1987]
Substrates and products in Triticum aestivum: 2',3'-cAMP + H2O -> 2'-AMP [Tyc 1987]; 2',3'-cCMP + H2O -> 2'-CMP [Tyc 1987]; 2',3'-cGMP + H2O -> 2'-GMP [Tyc 1987]; 2',3'-cUMP + H2O -> 2'-UMP [Tyc 1987]; not: 2',3'-cyclic esters in cyclic phosphate-terminated oligoribonucleotides or in nucleoside 5'-phosphate, 2',3'-cyclic phosphate [Tyc 1987]; nucleoside 2',3'-cyclic phosphate + H2O -> nucleoside 2'-phosphate [Tyc 1987]
Metals and ions in Triticum aestivum: Mn2+ (slight stimulation) [Tyc 1987]
Activators (+) in Triticum aestivum: bovine serum albumin [Tyc 1987]; Triton X-100 [Tyc 1987]
Inhibitors (-) in Triticum aestivum: Ca2+ (74% inhibition at 0.5 mM) [Tyc 1987]; Cu2+ (95% inhibition at 0.5 mM) [Tyc 1987]; Fe2+ (33% inhibition at 0.5 mM) [Tyc 1987]; Fe3+ (66% inhibition at 0.5 mM) [Tyc 1987]; NaCl [Tyc 1987]; PO43- [Tyc 1987]; Zn2+ (82% inhibition at 0.5 mM) [Tyc 1987]
KM in Triticum aestivum: 9.2 mM for 2',3'-cGMP [Tyc 1987]; 13.1 mM for 2',3'-cAMP [Tyc 1987]; 25.2 mM for 2',3'-cCMP [Tyc 1987]; 25.3 mM for 2',3'-cUMP [Tyc 1987]
Specific activity in Triticum aestivum: 280 µmol/min/mg (2',3'-cGMP) [Tyc 1987]; 600 µmol/min/mg (2',3'-cUMP) [Tyc 1987]; 2090 µmol/min/mg (2',3'-cAMP) [Tyc 1987]; 2140 µmol/min/mg (2',3'-cCMP) [Tyc 1987]
Source tissue in Triticum aestivum: germ [Tyc 1987]
Subunits in Triticum aestivum: x * 24000, SDS-PAGE [Tyc 1987]
Molecular weight in Triticum aestivum: 23000 Da (gel filtration) [Tyc 1987]; 24000 Da (x * 24000, SDS-PAGE) [Tyc 1987]
pH optimum in Triticum aestivum: 7 [Tyc 1987]
pH range in Triticum aestivum: 5-9 [Tyc 1987]
Thermal stability in Triticum aestivum: 55 °C (no loss of activity after 10 min) [Tyc 1987]; 65 °C (20% loss of activity after 10 min) [Tyc 1987]; 80 °C (82.2% loss of activity after 10 min) [Tyc 1987]
Stability in Triticum aestivum: freezing and thawing, not affected by several cycles [Tyc 1987]
Storage in Triticum aestivum: -70°C, stable for at least 5 months [Tyc 1987]; 4°C, Tris-acetate buffer, 0.5 mM dithiothreitol, pH 7.6, 10% glycerol, protease inhibitor mix, 3 days [Tyc 1987]
Purification in Triticum aestivum: 16000fold to near homogeneity [Tyc 1987]

Protein in Oryctolagus cuniculus: overview [Sprinkle 1989]; studied in [Raasakka 2014]
Natural substrates and products in Oryctolagus cuniculus: nucleoside 2',3'-cyclic phosphates + H2O -> ? [Sprinkle 1989]; 2',3'-cyclic AMP + H2O -> 2'-AMP [Raasakka 2014]; nucleoside 2',3'-cyclic phosphate + H2O -> nucleoside 2'-phosphate [Raasakka 2014]
Substrates and products in Oryctolagus cuniculus: 2',3'-cAMP + H2O -> 2'-AMP [Sprinkle 1989]; not: 3',5'-cyclic nucleotides [Sprinkle 1989]; nucleoside 2',3'-cyclic phosphate + H2O -> nucleoside 2'-phosphate [Sprinkle 1989]
Metals and ions in Oryctolagus cuniculus: no divalent metals required [Sprinkle 1989]
Inhibitors (-) in Oryctolagus cuniculus: HgCl2 [Sprinkle 1989]; methyl mercury [Sprinkle 1989]
Specific activity in Oryctolagus cuniculus: 0.066 µmol/min/mg (rabbit, adrenal gland) [Sprinkle 1989]; 800-2000 µmol/min/mg [Sprinkle 1989]
Function in Oryctolagus cuniculus: evolution (the catalytic domain is composed of about 240 amino acids, is highly conserved in mammals, and is present in all identified enzymes throughout different organisms) [Raasakka 2014]
Localisation in Oryctolagus cuniculus: membrane (myelin membranes) [Sprinkle 1989]; membrane (membrane-anchored enzyme present on the cytosolic side of non-compact myelin) [Raasakka 2014]
Source tissue in Oryctolagus cuniculus: central nervous system [Sprinkle 1989]; variety of cultured cells and cell lines [Sprinkle 1989]; oligodendrocyte [Sprinkle 1989]; Schwann cell [Sprinkle 1989]; sciatic nerve [Sprinkle 1989]; brain [Raasakka 2014]; myelin membrane (the enzyme is one of the most abundant proteins in CNS myelin) [Raasakka 2014]; peripheral nervous system [Raasakka 2014]
Subunits in Oryctolagus cuniculus: dimer (x * 48000, CNP2, x * 46000, CNP1, SDS-PAGE, under non-reducing conditions, composed of mixed subunits, ratio CNP2/CNP1 ranging from 2:1 in bovine to 1:10 in mouse and rat) [Sprinkle 1989]; monomer (gel filtration) [Sprinkle 1989]
Molecular weight in Oryctolagus cuniculus: 46000 Da (x * 48000, CNP2, x * 46000, CNP1, SDS-PAGE, under non-reducing conditions, composed of mixed subunits, ratio CNP2/CNP1 ranging from 2:1 in bovine to 1:10 in mouse and rat) [Sprinkle 1989]; 48000 Da (x * 48000, CNP2, x * 46000, CNP1, SDS-PAGE, under non-reducing conditions, composed of mixed subunits, ratio CNP2/CNP1 ranging from 2:1 in bovine to 1:10 in mouse and rat) [Sprinkle 1989]
Names used in Oryctolagus cuniculus: 2',3'-cyclic nucleotide 3'-phosphodiesterase [Raasakka 2014]; CNPase [Raasakka 2014]

Protein in Canis lupus familiaris: overview [Sprinkle 1989, Sims 1978]; studied in [Omar 2011]
Natural substrates and products in Canis lupus familiaris: nucleoside 2',3'-cyclic phosphates + H2O -> ? [Sprinkle 1989]
Substrates and products in Canis lupus familiaris: 2',3'-cAMP + H2O -> 2'-AMP [Sprinkle 1989, Sims 1978]; not: 3',5'-cyclic nucleotides [Sprinkle 1989]; nucleoside 2',3'-cyclic phosphate + H2O -> nucleoside 2'-phosphate [Sprinkle 1989, Sims 1978]
Metals and ions in Canis lupus familiaris: no divalent metals required [Sprinkle 1989]
Specific activity in Canis lupus familiaris: 800-2000 µmol/min/mg [Sprinkle 1989]
Expression in Canis lupus familiaris: down-regulated (treatment of purified adult canine olfactory ensheathing cells with fibroblast growth factor-2 significantly reduces CNPase expression at the protein and mRNA level) [Omar 2011]
Localisation in Canis lupus familiaris: membrane (myelin membranes) [Sprinkle 1989]
Source tissue in Canis lupus familiaris: brain [Sprinkle 1989]; central nervous system [Sprinkle 1989]; variety of cultured cells and cell lines [Sprinkle 1989]; oligodendrocyte [Sprinkle 1989]; Schwann cell [Sprinkle 1989]; spatiotemporal distribution of CNPase, an early oligodendrocyte/Schwann cell marker, overview [Omar 2011]; olfactory ensheathing cell (olfactory ensheathing cells, the nonmyelinating glial cells of the olfactory nerves and bulb, in situ immunohistochemic analysis, overview) [Omar 2011]
Subunits in Canis lupus familiaris: dimer (x * 48000, CNP2, x * 46000, CNP1, SDS-PAGE, under non-reducing conditions, composed of mixed subunits, ratio CNP2/CNP1 ranging from 2:1 in bovine to 1:10 in mouse and rat) [Sprinkle 1989]; monomer (gel filtration) [Sprinkle 1989]
Molecular weight in Canis lupus familiaris: 46000 Da (x * 48000, CNP2, x * 46000, CNP1, SDS-PAGE, under non-reducing conditions, composed of mixed subunits, ratio CNP2/CNP1 ranging from 2:1 in bovine to 1:10 in mouse and rat) [Sprinkle 1989]; 48000 Da (x * 48000, CNP2, x * 46000, CNP1, SDS-PAGE, under non-reducing conditions, composed of mixed subunits, ratio CNP2/CNP1 ranging from 2:1 in bovine to 1:10 in mouse and rat) [Sprinkle 1989]
Temperature optimum in Canis lupus familiaris: 30 °C [Sims 1978]
Temperature range in Canis lupus familiaris: 30-37 °C (30°C: optimum, 37°C: 90% of optimum activity) [Sims 1978]
Application in Canis lupus familiaris: analysis (2',3'-cyclic nucleotide 3'-phosphodiesterase is a stable marker for in situ detection of canine but not rat olfactory ensheathing cells) [Omar 2011]; diagnostics (2',3'-cyclic nucleotide 3'-phosphodiesterase is a stable marker for in situ detection of canine but not rat olfactory ensheathing cells) [Omar 2011]
Names used in Canis lupus familiaris: 2',3'-cyclic nucleotide 3'-phosphodiesterase [Omar 2011]; CNPase [Omar 2011]

Protein in Cavia porcellus: overview [Sprinkle 1989]
Natural substrates and products in Cavia porcellus: nucleoside 2',3'-cyclic phosphates + H2O -> ? [Sprinkle 1989]
Substrates and products in Cavia porcellus: 2',3'-cAMP + H2O -> 2'-AMP [Sprinkle 1989]; 2',3'-cCMP + H2O -> 2'-CMP [Sprinkle 1989]; not: 3',5'-cyclic nucleotides [Sprinkle 1989]; nucleoside 2',3'-cyclic phosphate + H2O -> nucleoside 2'-phosphate [Sprinkle 1989]
Metals and ions in Cavia porcellus: no divalent metals required [Sprinkle 1989]
Inhibitors (-) in Cavia porcellus: 2'-AMP [Sprinkle 1989]; Caffeine [Sprinkle 1989]; EGTA [Sprinkle 1989]; theophylline [Sprinkle 1989]; thimerosal [Sprinkle 1989]
Specific activity in Cavia porcellus: 800-2000 µmol/min/mg [Sprinkle 1989]
Localisation in Cavia porcellus: membrane (myelin membranes) [Sprinkle 1989]
Source tissue in Cavia porcellus: brain [Sprinkle 1989]; central nervous system [Sprinkle 1989]; variety of cultured cells and cell lines [Sprinkle 1989]; oligodendrocyte [Sprinkle 1989]; Schwann cell [Sprinkle 1989]
Subunits in Cavia porcellus: dimer (x * 48000, CNP2, x * 46000, CNP1, SDS-PAGE, under non-reducing conditions, composed of mixed subunits, ratio CNP2/CNP1 ranging from 2:1 in bovine to 1:10 in mouse and rat) [Sprinkle 1989]; monomer (gel filtration) [Sprinkle 1989]
Molecular weight in Cavia porcellus: 46000 Da (x * 48000, CNP2, x * 46000, CNP1, SDS-PAGE, under non-reducing conditions, composed of mixed subunits, ratio CNP2/CNP1 ranging from 2:1 in bovine to 1:10 in mouse and rat) [Sprinkle 1989]; 48000 Da (x * 48000, CNP2, x * 46000, CNP1, SDS-PAGE, under non-reducing conditions, composed of mixed subunits, ratio CNP2/CNP1 ranging from 2:1 in bovine to 1:10 in mouse and rat) [Sprinkle 1989]

Protein in Bacillus subtilis: var. amyloliquefacus [Seki 1981]
Substrates and products in Bacillus subtilis: 3'-AMP + H2O -> ? [Seki 1981]; bis-p nitrophenyl phosphate + H2O -> ? [Seki 1981]
Metals and ions in Bacillus subtilis: Co2+ (activation of activity against bis-p-nitrophenyl phosphate) [Seki 1981]
Inhibitors (-) in Bacillus subtilis: Co2+ [Seki 1981]; Cu2+ [Seki 1981]; EDTA [Seki 1981]; Hg2+ [Seki 1981]; Zn2+ [Seki 1981]
KM in Bacillus subtilis: 0.046 mM for 3'-AMP [Seki 1981]; 0.16 mM for bis-p-nitrophenyl phosphate [Seki 1981]
Subunits in Bacillus subtilis: x * 74000, SDS-PAGE [Seki 1981]
Molecular weight in Bacillus subtilis: 74000 Da (x * 74000, SDS-PAGE) [Seki 1981]
pH optimum in Bacillus subtilis: 5 (activity against bis-p-nitrophenyl phosphate) [Seki 1981]; 6.7 [Seki 1981]
Temperature optimum in Bacillus subtilis: 30 °C [Seki 1981]
Thermal stability in Bacillus subtilis: 50-70 °C (inactivation) [Seki 1981]; 100 °C (80% loss of activity, and completely eliminated after 20 min, Co2+ protects against heat inactivation) [Seki 1981]
Storage in Bacillus subtilis: 0-4°C, 5 mM Tris-HCl buffer, pH 7.6, stable for 2 months [Seki 1981]
Names used in Bacillus subtilis: 2',3'-cyclic phosphodiesterase [Seki 1981]

Protein in Artemia sp.: studied in [Diaz 1996]
Substrates and products in Artemia sp.: 2',3'-cAMP + H2O -> 2'-AMP [Diaz 1996]; 2',3'-cCMP + H2O -> 2'-CMP [Diaz 1996]; 2',3'-cGMP + H2O -> 2'-GMP [Diaz 1996]; 2',3'-cUMP + H2O -> 2'-UMP [Diaz 1996]
Metals and ions in Artemia sp.: no divalent metals required [Diaz 1996]
Inhibitors (-) in Artemia sp.: Cu2+ [Diaz 1996]; sulfhydryl reagent [Diaz 1996]; Zn2+ [Diaz 1996]
Source tissue in Artemia sp.: gastrula (encysted) [Diaz 1996]; larva [Diaz 1996]
Molecular weight in Artemia sp.: 55000 Da (gel filtration) [Diaz 1996]
pH optimum in Artemia sp.: 7 [Diaz 1996]
Thermal stability in Artemia sp.: 40 °C (50% loss of activity after 5 min) [Diaz 1996]; 50 °C (completely inactivated after 5 min) [Diaz 1996]
Stability in Artemia sp.: freezing and thawing, not affected by several cycles [Diaz 1996]
Storage in Artemia sp.: -30°C, stable for several months [Diaz 1996]; 4°C, stable for 2 days [Diaz 1996]
Purification in Artemia sp.: 1990fold [Diaz 1996]

Protein in Ovis aries: overview [Sprinkle 1989]
Natural substrates and products in Ovis aries: nucleoside 2',3'-cyclic phosphates + H2O -> ? [Sprinkle 1989]
Substrates and products in Ovis aries: 2',3'-cAMP + H2O -> 2'-AMP [Sprinkle 1989]; not: 3',5'-cyclic nucleotides [Sprinkle 1989]; nucleoside 2',3'-cyclic phosphate + H2O -> nucleoside 2'-phosphate [Sprinkle 1989]
Metals and ions in Ovis aries: no divalent metals required [Sprinkle 1989]
Specific activity in Ovis aries: 800-2000 µmol/min/mg [Sprinkle 1989]
Localisation in Ovis aries: membrane (myelin membranes) [Sprinkle 1989]
Source tissue in Ovis aries: brain [Sprinkle 1989]; central nervous system [Sprinkle 1989]; variety of cultured cells and cell lines [Sprinkle 1989]; oligodendrocyte [Sprinkle 1989]; Schwann cell [Sprinkle 1989]
Subunits in Ovis aries: dimer (x * 48000, CNP2, x * 46000, CNP1, SDS-PAGE, under non-reducing conditions, composed of mixed subunits, ratio CNP2/CNP1 ranging from 2:1 in bovine to 1:10 in mouse and rat) [Sprinkle 1989]; monomer (gel filtration) [Sprinkle 1989]
Molecular weight in Ovis aries: 46000 Da (x * 48000, CNP2, x * 46000, CNP1, SDS-PAGE, under non-reducing conditions, composed of mixed subunits, ratio CNP2/CNP1 ranging from 2:1 in bovine to 1:10 in mouse and rat) [Sprinkle 1989]; 48000 Da (x * 48000, CNP2, x * 46000, CNP1, SDS-PAGE, under non-reducing conditions, composed of mixed subunits, ratio CNP2/CNP1 ranging from 2:1 in bovine to 1:10 in mouse and rat) [Sprinkle 1989]

Protein in Arabidopsis thaliana: studied in [Genschik 1997]
Substrates and products in Arabidopsis thaliana: nucleoside 2',3'-cyclic phosphate + H2O -> nucleoside 2'-phosphate [Genschik 1997]
Metals and ions in Arabidopsis thaliana: Mn2+ (slight stimulation) [Genschik 1997]
Activators (+) in Arabidopsis thaliana: Triton X-100 [Genschik 1997]
Inhibitors (-) in Arabidopsis thaliana: Cu2+ (93% inhibition at 0.5 mM) [Genschik 1997]; NaCl (31% inhibition at 0.4 mM) [Genschik 1997]; Zn2+ (87% inhibition at 0.5 mM) [Genschik 1997]
Localisation in Arabidopsis thaliana: cytoplasm [Genschik 1997]
Source tissue in Arabidopsis thaliana: leaf [Genschik 1997]; plantlet (3 weeks old) [Genschik 1997]; root [Genschik 1997]; seedling [Genschik 1997]; stem [Genschik 1997]
pH optimum in Arabidopsis thaliana: 7 [Genschik 1997]
Cloning in Arabidopsis thaliana: expression in Escherichia coli [Genschik 1997]

Protein in Gallus gallus: overview [Sprinkle 1989, Vogel 1988]; studied in [Prohaska 1973, Kasama 1997]
Natural substrates and products in Gallus gallus: nucleoside 2',3'-cyclic phosphates + H2O -> ? [Sprinkle 1989]
Substrates and products in Gallus gallus: 2',3'-cAMP + H2O -> 2'-AMP [Sprinkle 1989, Prohaska 1973]; not: 3',5'-cyclic nucleotides [Sprinkle 1989]; nucleoside 2',3'-cyclic phosphate + H2O -> nucleoside 2'-phosphate [Sprinkle 1989, Vogel 1988, Prohaska 1973]
Metals and ions in Gallus gallus: no divalent metals required [Sprinkle 1989]
Specific activity in Gallus gallus: 800-2000 µmol/min/mg [Sprinkle 1989]
Source tissue in Gallus gallus: brain [Sprinkle 1989, Vogel 1988, Prohaska 1973]; central nervous system [Sprinkle 1989]; variety of cultured cells and cell lines [Sprinkle 1989]; retina [Sprinkle 1989, Vogel 1988]; brain (two enzyme isoforms in chicken, just one isoform in bullfrog) [Kasama 1997]

Protein in Macaca mulatta: studied in [Hinman 2008]
Function in Macaca mulatta: physiological function (incomplete degradation of CNP due to failure of the proteasomal system and aberrant degradation by calpain-1 leads to agerelated CNP accumulation and proteolysis. These phenomena result in age-related dysfunction of CNP in the lipid raft, which may lead to myelin and axonal pathology) [Hinman 2008]
Expression in Macaca mulatta: CNP mRNA levels do not change with age [Hinman 2008]
Localisation in Macaca mulatta: ubiquitinated CNP in the Triton X-100 insoluble lipid raft associated fractions of myelin [Hinman 2008]
Source tissue in Macaca mulatta: brain [Hinman 2008]; cerebral white matter (with age, CNP accumulates throughout brain white matter accompanied by proteolytic fragments of CNP. Equal increase in both isoforms CNP1 and CNP2) [Hinman 2008]; myelin (with age, CNP accumulates in myelin accompanied by proteolytic fragments of CNP. Equal increase in both isoforms CNP1 and CNP2) [Hinman 2008]
Molecular weight in Macaca mulatta: in lipid raft fraction from an aged monkey, evidence of sequential CNP proteolysis, abundance of CNP immunoreactive higher molecular weight material [Hinman 2008]; 40000 Da (2D electrophoresis and immunoblotting, lipid raft fraction from a young monkey) [Hinman 2008]; 50000 Da (2D electrophoresis and immunoblotting, lipid raft fraction from a young monkey) [Hinman 2008]
pI in Macaca mulatta: 9 (2D electrophoresis and immunoblotting, lipid raft fraction from a young monkey) [Hinman 2008]
Names used in Macaca mulatta: 2',3'-cyclic nucleotide 3'-phosphodiesterase [Hinman 2008]; CNP [Hinman 2008]

References:
[Helfman 1981] Helfman, D.M.; Shoji, M.; Kuo, J.F. Purification to homogeneity and general properties of a novel phosphodiesterase hydrolyzing cyclic CMP and cyclic AMP (1981), J. Biol. Chem., 256, 6327-6334.
[Sprinkle 1989] Sprinkle, T.J. 2'3'-cyclic nucleotide 3'-phosphodiesterase, an oligodendrocyte-Schwann cell and myelin-associated enzyme of the nervous system (1989), CRC Crit. Rev. Clin. Neurobiol., 4, 235-301.
[Vogel 1988] Vogel, U.S.; Thompson, R.J. Molecular structure, localization, and possible functions of the myelin-associated enzyme 2,3-cyclic nucleotide 3-phosphodiesterase (1988), J. Neurochem., 50, 1667-1677.
[Sims 1978] Sims, N.R.; Carnegie, P.R. 2'3'-cyclic nucleotide 3'-phosphodiesterase (1978), Adv. Neurochem., 3, 1-41.
[Tyc 1987] Tyc, K.; Kellenberger, C.; Filipowicz, W. Purification and characterization of wheat germ 2,3-cyclic nucleotide 3-phosphodiesterase (1987), J. Biol. Chem., 262, 12994-1300.
[Prohaska 1973] Prohaska, J.R.; Clark, D.A.; Wells, W.W. Improved rapidity and precision in the determination of brain 2',3'-cyclic nucleotide 3-phosphohydrolase (1973), Anal. Biochem., 56, 275-282.
[Seki 1981] Seki, T.; Fukuda, S. Purification and some properties of 2',3'-cyclic phosphodiesterase from the cell-free extract of Bacillus subtilis var. amyloliquefacus (1981), J. Gen. Appl. Microbiol., 27, 487-498.
[Helfman 1982] Helfman, D.M.; Kuo, J.F. A homogenous cyclic CMP phosphodiesterase hydrolyzes both pyrimidine and purine cyclic 2':3'- and 3':5'- nucleotides (1982), J. Biol. Chem., 257, 1044-1047.
[Diaz 1996] Diaz, A.R.; Heredia, C.F. Purification and characterization of Artemia 2',3'- cyclic nucleotide 3'-phosphodiesterase (1996), Biochim. Biophys. Acta, 1290, 135-140.
[Genschik 1997] Genschik, P.; Hall, J.; Filipowicz, W. Cloning and characterization of the Arabidopsis cyclic phosphodiesterase which hydrolyzes ADP-ribose 1'',2''-cyclic phosphate and nucleoside 2',3'-cyclic phophates (1997), J. Biol. Chem., 272, 13211-13219.
[Stricker 1994] Stricker, R.; Lottspeich, F.; Reiser, G. The myelin protein CNP (2',3'-cyclic nucleotide 3'-phosphodiesterase): Immunoaffinity purification of CNP from pig and rat brain using a monoclonal antibody and phosphorylation of CNP by cyclic nucleotide-dependent protein kinases (1994), Biol. Chem. Hoppe-Seyler, 375, 205-209.
[Kasama 1997] Kasama, H.Y.; Tohyama, Y.; Kurihara, T.; Sakuma, M.; Kojima, H.; Tamai, Y. A comparative study of 2',3'-cyclic nucleotide 3'-phosphodiesterase in vertebrates: cDNA cloning and amino acid sequences for chicken and bullfrog enzymes (1997), J. Neurochem., 69, 1335-1342.
[Yakunin 2004] Yakunin, A.F.; Proudfoot, M.; Kuznetsova, E.; Savchenko, A.; Brown, G.; Arrowsmith, C.H.; Edwards, A.M. The HD domain of the E. coli tRNA nucleotidyltransferase has 2',3'-cyclic phosphodiesterase, 2'-nucleotidase, and phosphatase activities (2004), J. Biol. Chem., 279, 36819-36827.
[Keppetipola 2007] Keppetipola, N.; Shuman, S. Characterization of the 2,3 cyclic phosphodiesterase activities of Clostridium thermocellum polynucleotide kinase-phosphatase and bacteriophage lambda phosphatase (2007), Nucleic Acids Res., 35, 7721-7732.
[Hinman 2008] Hinman, J.; Chen, C.; Oh, S.; Hollander, W.; Abraham, C. Age-dependent accumulation of ubiquitinated 2',3'-cyclic nucleotide 3'-phosphodiesterase in myelin lipid rafts (2008), Glia, 56, 118-133.
[Omar 2011] Omar, M.; Bock, P.; Kreutzer, R.; Ziege, S.; Imbschweiler, I.; Hansmann, F.; Peck, C.T.; Baumgaertner, W.; Wewetzer, K. Defining the morphological phenotype: 2',3'-cyclic nucleotide 3'-phosphodiesterase (CNPase) is a novel marker for in situ detection of canine but not rat olfactory ensheathing cells (2011), Cell Tissue Res., 344, 391-405.
[Raasakka 2014] Raasakka, A.; Kursula, P. The myelin membrane-associated enzyme 2',3'-cyclic nucleotide 3'-phosphodiesterase: on a highway to structure and function (2014), Neurosci. Bull., 30, 956-966.